Equation: (S)-8-oxocitronellyl enol + NADP(+) = (6E)-8-oxogeranial + NADPH + H(+)
Left side:
- (S)-8-oxocitronellyl enol: CHEBI:144481; formula C10H16O2, charge 0; SMILES C/C(C=O)=C\CC[C@H](C)/C=C/O
- NADP(+) [NADP(3−)]: CHEBI:58349; formula C21H25N7O17P3, charge -3; SMILES NC(=O)c1ccc[n+]([C@@H]2O[C@H](COP(=O)([O-])OP(=O)([O-])OC[C@H]3O[C@@H](n4cnc5c(N)ncnc54)[C@H](OP(=O)([O-])[O-])[C@@H]3O)[C@@H](O)[C@H]2O)c1
Right side:
- (6E)-8-oxogeranial: CHEBI:64239; formula C10H14O2, charge 0; SMILES C/C(C=O)=C\CC/C(C)=C/C=O
- NADPH [NADPH(4−)]: CHEBI:57783; formula C21H26N7O17P3, charge -4; SMILES NC(=O)C1=CN([C@@H]2O[C@H](COP(=O)([O-])OP(=O)([O-])OC[C@H]3O[C@@H](n4cnc5c(N)ncnc54)[C@H](OP(=O)([O-])[O-])[C@@H]3O)[C@@H](O)[C@H]2O)C=CC1
- H(+) [hydron]: CHEBI:15378; formula H, charge 1; SMILES [H+]
Reaction SMILES (left to right): C/C(C=O)=C\CC[C@H](C)/C=C/O.NC(=O)C1=CC=C[N+]([C@@H]2O[C@H](COP(=O)([O-])OP(=O)([O-])OC[C@H]3O[C@@H](N4C=NC5=C4N=CN=C5N)[C@H](OP(=O)([O-])[O-])[C@@H]3O)[C@@H](O)[C@H]2O)=C1>>C/C(C=O)=C\CC/C(C)=C/C=O.NC(=O)C1=CN([C@@H]2O[C@H](COP(=O)([O-])OP(=O)([O-])OC[C@H]3O[C@@H](N4C=NC5=C4N=CN=C5N)[C@H](OP(=O)([O-])[O-])[C@@H]3O)[C@@H](O)[C@H]2O)C=CC1.[H+]
Status: approved, chemically balanced.

Enzymes curated in Swiss-Prot (8 proteins, 5 organisms):
- Antirrhinum majus (Garden snapdragon): ISY (A0A221J5P3; physiological direction right-to-left; experimental; PMID:28701463)
- Camptotheca acuminata (Happy tree): CYC1 (A0A1C9CX56; physiological direction right-to-left; experimental; PMID:27432874); CYC2 (A0A1C9CX66; physiological direction right-to-left; experimental; PMID:27432874)
- Catharanthus roseus (Madagascar periwinkle) (Vinca rosea): (K7WDL7; physiological direction right-to-left; experimental; PMID:23172143, PMID:26768532, PMID:26868105, PMID:30531909)
- Nepeta cataria (Catnip): ISY1 (A0A221J5W8; physiological direction right-to-left; experimental; PMID:29091815); ISY2 (A0A221J5X1; physiological direction right-to-left; experimental; PMID:29091815)
- Nepeta racemosa (Catmint) (Raceme catnip): ISY1 (A0A221J5X3; physiological direction right-to-left; experimental; PMID:29091815); ISY2 (A0A221J5X6; physiological direction right-to-left; experimental; PMID:29091815)

Literature: PMID:30664302, PMID:23172143, PMID:30531909, PMID:26709230, PMID:29091815, PMID:24710322, PMID:26868105

Enzyme classification: EC 1.3.1.122, (S)-8-oxocitronellyl enol synthase
Cross-references: MetaCyc RXN-20745
Rhea entry RHEA:62592.
